Fructose galactose metabolism
Source: PANTHER, through Pathway Commons. Organism: Homo sapiens.
Genes (9): ALDOA, ALDOB, ALDOC, GALE, GALT, HK1, HK2, HKDC1, KHK
Small molecules (11): D-glucose 6-phosphate; UDP-D-galactose; UDP-D-glucose; alpha-D-glucose 1-phosphate; fructose; glucitol; glucose; glyceraldehyde; glycerol; keto-D-fructose 1-phosphate; keto-D-fructose 6-phosphate
Pathway Commons derived these pairs by rule from the database's reactions. Any PMIDs belong to those reactions, and may not test the pair.

Binary relations derived from the pathway's reactions:
- Each of HK1, HK2, HKDC1 catalyses a step that precedes the step catalysed by KHK.
- KHK catalyses a step that precedes the step catalysed by ALDOA [PMID 2649152, 2996495]; ALDOB [PMID 805723, 2649152, 2996495, 5353106, 5777313, 6284103 and 11 more]; ALDOC [PMID 2996495, 4982047, 6284103, 6298387].
- keto-D-fructose 1-phosphate is consumed under control of ALDOA, ALDOC; ALDOB [PMID 1967768, 2889861, 3383242, 8535439, 9610797, 10625657 and 5 more].
- UDP-D-galactose is consumed under control of GALE, GALT.
- fructose is consumed under control of KHK.
- glucitol is consumed under control of HK1, HK2, HKDC1.
- D-glucose 6-phosphate is used to produce keto-D-fructose 6-phosphate.
- Each of glucose, alpha-D-glucose 1-phosphate is used to produce D-glucose 6-phosphate.
- keto-D-fructose 1-phosphate is used to produce glyceraldehyde.
- UDP-D-galactose is used to produce UDP-D-glucose.
- fructose is used to produce keto-D-fructose 1-phosphate.
- glucitol is used to produce fructose.
- glyceraldehyde is used to produce glycerol.
- Each of ALDOA, ALDOB, ALDOC controls production of glyceraldehyde.
- GALE controls production of UDP-D-glucose.
- GALT controls production of UDP-D-glucose, alpha-D-glucose 1-phosphate.
- Each of HK1, HK2, HKDC1 controls production of fructose.
- KHK controls production of keto-D-fructose 1-phosphate.